Reaction: Iron III chelated mycobactin T [side 1] + H(+) [side 1] + ADP [side 1] + phosphate [side 1] = Iron III chelated mycobactin T [side 2] + ATP [side 1] + H2O [side 1]
Mass and charge balanced. Transport between compartments.
Compounds:
- Iron III chelated mycobactin T (MNXM1092971; biggM:fe3mcbtt)
- H(+) (MNXM1; mnx:PROTON), H, charge 1, SMILES [H+]
- ADP (MNXM40333; chebi:456216), C10H12N5O10P2, charge -3, SMILES NC1=NC=NC2=C1N=CN2[C@@H]1O[C@H](COP(=O)([O-])OP(=O)([O-])[O-])[C@@H](O)[C@H]1O
- phosphate (MNXM9; chebi:43474), HO4P, charge -2, SMILES [H]OP(=O)([O-])[O-]
- ATP (MNXM3; chebi:30616), C10H12N5O13P3, charge -4, SMILES NC1=NC=NC2=C1N=CN2[C@@H]1O[C@H](COP(=O)([O-])OP(=O)([O-])OP(=O)([O-])[O-])[C@@H](O)[C@H]1O
- H2O (WATER; mnx:WATER), H2O, charge 0, SMILES [H]O[H]

The same reaction in each source database:
- BiGG: ADP C10H12N5O10P2 [cytosol] + H+ [cytosol] + Phosphate [cytosol] + Iron III  chelated mycobactin T [cytosol] = ATP C10H12N5O13P3 [cytosol] + H2O H2O [cytosol] + Iron III  chelated mycobactin T [periplasm]

Names: Mycobactin transport via ABC system periplasm

Source identifiers: BiGG MCBTFabcpp
MetaNetX MNXR159556
